MNXR148750: R04469

Reaction: UDP (MNXM1102128) + a 1,2-diacyl-3-O-[alpha-D-galactosyl-(1->6)-beta-D-galactosyl]-sn-glycerol (MNXM1888) + H(+) (MNXM1) = UDP-alpha-D-galactose (MNXM1104754) + MGDG (MNXM741363)
Mass and charge balanced.
Compounds:
- UDP (MNXM1102128; chebi:58223), C9H11N2O12P2, charge -3, SMILES O=C1C=CN([C@@H]2O[C@H](COP(=O)([O-])OP(=O)([O-])[O-])[C@@H](O)[C@H]2O)C(=O)N1
- a 1,2-diacyl-3-O-[alpha-D-galactosyl-(1->6)-beta-D-galactosyl]-sn-glycerol (MNXM1888; chebi:28396), C17H26O15*2, charge 0, SMILES [*]C(=O)OC[C@H](CO[C@@H]1O[C@H](CO[C@H]2O[C@H](CO)[C@H](O)[C@H](O)[C@H]2O)[C@H](O)[C@H](O)[C@H]1O)OC([*])=O
- H(+) (MNXM1; mnx:PROTON), H, charge 1, SMILES [H+]
- UDP-alpha-D-galactose (MNXM1104754; chebi:66914), C15H22N2O17P2, charge -2, SMILES O=C1C=CN([C@@H]2O[C@H](COP(=O)([O-])OP(=O)([O-])O[C@H]3O[C@H](CO)[C@H](O)[C@H](O)[C@H]3O)[C@@H](O)[C@H]2O)C(=O)N1
- MGDG (MNXM741363; seedM:cpd12371), C11H16O10*2, charge 0, SMILES [*]C(=O)OC[C@H](CO[C@@H]1O[C@H](CO)[C@H](O)[C@H](O)[C@H]1O)OC([*])=O
EC numbers: 2.4.1.241 (digalactosyldiacylglycerol synthase)

The same reaction in each source database:
- ModelSEED rxn06700 (R04469): UDP-galactose + MGDG = UDP + DGDG
